# PNT1 regulon (part 2 of 3)

Organism: Rhodotorula toruloides NP11
Source: YEASTRACT+
Targets: 2861 genes: 0 with DNA binding evidence, 2861 with expression evidence, 0 with both
Sign: positive means that the factor raises the gene's expression

RHTO_07835, RHTO_07842, RHTO_07844, RHTO_07853, RHTO_07863, RHTO_07865, RHTO_07869, RHTO_07893, RHTO_07896, RHTO_07904, RHTO_07911, RHTO_07916, RHTO_07938, RHTO_07940, RHTO_07949, RHTO_07954, RHTO_07973, RHTO_07979, RHTO_07991, RHTO_08006, RHTO_08014, RHTO_08027, RHTO_08031, RHTO_08045, RHTO_08047,
RHTO_08062, RHTO_08066, RHTO_08081, RHTO_08095, RHTO_08097, RHTO_08108, RHTO_08114, RHTO_08117, RHTO_08130, RHTO_08138, RHTO_08139, RHTO_08140, RHTO_08143, RHTO_00629, RHTO_00638, RHTO_00640, RHTO_00664, RHTO_00667, RHTO_00671, RHTO_00673, RHTO_00677, RHTO_00685, RHTO_00690, RHTO_00731, RHTO_00733,
RHTO_00737, RHTO_00749, RHTO_00751, RHTO_00760, RHTO_00762, RHTO_00766, RHTO_00771, RHTO_00783, RHTO_00787, RHTO_00789, RHTO_00790, RHTO_00794, RHTO_00802, RHTO_00809, RHTO_00822, RHTO_00824, RHTO_00826, RHTO_00838, RHTO_00874, RHTO_00878, RHTO_00906, RHTO_00949, RHTO_00950, RHTO_00955, RHTO_00968,
RHTO_00975, RHTO_00983, RHTO_00984, RHTO_00987, RHTO_01003, RHTO_01062, RHTO_01064, RHTO_01065, RHTO_01067, RHTO_01070, RHTO_01086, RHTO_01102, RHTO_01103, RHTO_01119, RHTO_01123, RHTO_01148, RHTO_01154, RHTO_01165, RHTO_01166, RHTO_01175, RHTO_01190, RHTO_01191, RHTO_01192, RHTO_01199, RHTO_01200,
RHTO_01205, RHTO_01208, RHTO_01228, RHTO_01230, RHTO_01245, RHTO_01246, RHTO_01249, RHTO_01252, RHTO_01254, RHTO_01265, RHTO_01268, RHTO_01289, RHTO_01290, RHTO_01298, RHTO_01300, RHTO_01311, RHTO_01313, RHTO_01329, RHTO_01333, RHTO_01341, RHTO_01362, RHTO_01367, RHTO_01371, RHTO_01388, RHTO_01414,
RHTO_01432, RHTO_01440, RHTO_01443, RHTO_01459, RHTO_01470, RHTO_01473, RHTO_01476, RHTO_01491, RHTO_01496, RHTO_01502, RHTO_01506, RHTO_01521, RHTO_01527, RHTO_01529, RHTO_01534, RHTO_01540, RHTO_01547, RHTO_01558, RHTO_01561, RHTO_01584, RHTO_01599, RHTO_01605, RHTO_01610, RHTO_01625, RHTO_01629,
RHTO_01632, RHTO_01633, RHTO_01636, RHTO_01637, RHTO_01639, RHTO_01654, RHTO_01657, RHTO_01665, RHTO_01674, RHTO_01677, RHTO_01683, RHTO_01686, RHTO_01688, RHTO_01689, RHTO_01690, RHTO_01709, RHTO_01729, RHTO_01732, RHTO_01781, RHTO_01784, RHTO_01799, RHTO_01802, RHTO_01813, RHTO_01826, RHTO_01840,
RHTO_01842, RHTO_01843, RHTO_01850, RHTO_01852, RHTO_01866, RHTO_01869, RHTO_01873, RHTO_01875, RHTO_01882, RHTO_01889, RHTO_01893, RHTO_01903, RHTO_01906, RHTO_01920, RHTO_01922, RHTO_01930, RHTO_01931, RHTO_01945, RHTO_01947, RHTO_01958, RHTO_01970, RHTO_01975, RHTO_01994, RHTO_01998, RHTO_02004,
RHTO_02017, RHTO_02046, RHTO_02052, RHTO_02062, RHTO_02078, RHTO_02085, RHTO_02088, RHTO_02095, RHTO_02105, RHTO_02108, RHTO_02122, RHTO_02143, RHTO_02152, RHTO_02153, RHTO_02159, RHTO_02162, RHTO_02167, RHTO_02179, RHTO_02219, RHTO_02236, RHTO_02250, RHTO_02266, RHTO_02272, RHTO_02273, RHTO_02277,
RHTO_02299, RHTO_02301, RHTO_02306, RHTO_02312, RHTO_02319, RHTO_02327, RHTO_02328, RHTO_02331, RHTO_02336, RHTO_02346, RHTO_02358, RHTO_02361, RHTO_02388, RHTO_02395, RHTO_02401, RHTO_02449, RHTO_02477, RHTO_02478, RHTO_02504, RHTO_02521, RHTO_02546, RHTO_02552, RHTO_02553, RHTO_02556, RHTO_02571,
RHTO_02577, RHTO_02579, RHTO_02582, RHTO_02590, RHTO_02591, RHTO_02595, RHTO_02599, RHTO_02605, RHTO_02616, RHTO_02629, RHTO_02633, RHTO_02645, RHTO_02653, RHTO_03304, RHTO_03306, RHTO_03320, RHTO_03321, RHTO_03324, RHTO_03327, RHTO_03330, RHTO_03342, RHTO_03343, RHTO_03348, RHTO_03357, RHTO_03358,
RHTO_03373, RHTO_03374, RHTO_03377, RHTO_03378, RHTO_03384, RHTO_03397, RHTO_03406, RHTO_03408, RHTO_03414, RHTO_03423, RHTO_03432, RHTO_03444, RHTO_03457, RHTO_03473, RHTO_03482, RHTO_03489, RHTO_03507, RHTO_03508, RHTO_03511, RHTO_03543, RHTO_03548, RHTO_03560, RHTO_03561, RHTO_03563, RHTO_03573,
RHTO_03578, RHTO_03581, RHTO_03584, RHTO_03586, RHTO_03594, RHTO_03602, RHTO_03609, RHTO_03620, RHTO_03621, RHTO_03634, RHTO_03636, RHTO_03640, RHTO_03656, RHTO_03668, RHTO_03680, RHTO_03685, RHTO_03691, RHTO_03700, RHTO_03714, RHTO_03719, RHTO_03724, RHTO_03729, RHTO_03731, RHTO_03742, RHTO_03750,
RHTO_03756, RHTO_03757, RHTO_03765, RHTO_03772, RHTO_03776, RHTO_03777, RHTO_03787, RHTO_03795, RHTO_03799, RHTO_03807, RHTO_03810, RHTO_03843, RHTO_03846, RHTO_03847, RHTO_03864, RHTO_03865, RHTO_03874, RHTO_03875, RHTO_03880, RHTO_03890, RHTO_03906, RHTO_03911, RHTO_03913, RHTO_03915, RHTO_03919,
RHTO_03921, RHTO_03922, RHTO_03931, RHTO_03933, RHTO_03963, RHTO_03965, RHTO_03971, RHTO_03982, RHTO_03987, RHTO_03996, RHTO_04011, RHTO_04012, RHTO_04030, RHTO_04058, RHTO_04062, RHTO_04067, RHTO_04069, RHTO_04072, RHTO_04073, RHTO_04090, RHTO_04131, RHTO_04157, RHTO_04163, RHTO_04166, RHTO_04181,
RHTO_04191, RHTO_04193, RHTO_04196, RHTO_04204, RHTO_04210, RHTO_04213, RHTO_04216, RHTO_04223, RHTO_04225, RHTO_04226, RHTO_04235, RHTO_04246, RHTO_04258, RHTO_04284, RHTO_04294, RHTO_04297, RHTO_04306, RHTO_04309, RHTO_04310, RHTO_04315, RHTO_04328, RHTO_04330, RHTO_04341, RHTO_04350, RHTO_04355,
RHTO_04370, RHTO_04389, RHTO_04402, RHTO_04405, RHTO_04411, RHTO_04419, RHTO_04425, RHTO_04434, RHTO_04465, RHTO_04477, RHTO_04494, RHTO_04495, RHTO_04502, RHTO_04505, RHTO_04507, RHTO_04513, RHTO_04520, RHTO_04525, RHTO_04527, RHTO_04535, RHTO_04540, RHTO_04543, RHTO_04546, RHTO_05127, RHTO_05139,
RHTO_05156, RHTO_05159, RHTO_05160, RHTO_05162, RHTO_05174, RHTO_05176, RHTO_05183, RHTO_05191, RHTO_05194, RHTO_05195, RHTO_05228, RHTO_05264, RHTO_05271, RHTO_05279, RHTO_05281, RHTO_05291, RHTO_05294, RHTO_05301, RHTO_05312, RHTO_05327, RHTO_05343, RHTO_05386, RHTO_05410, RHTO_05437, RHTO_05438,
RHTO_05452, RHTO_05467, RHTO_05478, RHTO_05498, RHTO_05515, RHTO_05523, RHTO_05545, RHTO_05549, RHTO_05571, RHTO_05581, RHTO_05582, RHTO_05600, RHTO_05609, RHTO_05640, RHTO_05648, RHTO_05680, RHTO_05684, RHTO_05685, RHTO_05690, RHTO_05699, RHTO_05712, RHTO_05714, RHTO_05715, RHTO_05716, RHTO_05743,
RHTO_05761, RHTO_05768, RHTO_05777, RHTO_05797, RHTO_05801, RHTO_05818, RHTO_05820, RHTO_05838, RHTO_05843, RHTO_05846, RHTO_05872, RHTO_05874, RHTO_05882, RHTO_05883, RHTO_05895, RHTO_05896, RHTO_05902, RHTO_05912, RHTO_05920, RHTO_05923, RHTO_05929, RHTO_05934, RHTO_05958, RHTO_05960, RHTO_05966,
RHTO_05970, RHTO_05991, RHTO_05999, RHTO_06405, RHTO_06440, RHTO_06442, RHTO_06445, RHTO_06455, RHTO_06473, RHTO_06480, RHTO_06504, RHTO_06534, RHTO_06566, RHTO_06582, RHTO_06606, RHTO_06614, RHTO_06618, RHTO_06642, RHTO_06658, RHTO_06664, RHTO_06672, RHTO_06689, RHTO_06694, RHTO_06695, RHTO_06698,
RHTO_06702, RHTO_06703, RHTO_07386, RHTO_00142, RHTO_00296, RHTO_00323, RHTO_00429, RHTO_00447, RHTO_00511, RHTO_00557, RHTO_00583, RHTO_00613, RHTO_02780, RHTO_02933, RHTO_03160, RHTO_03268, RHTO_03271, RHTO_04586, RHTO_04597, RHTO_04750, RHTO_04843, RHTO_04971, RHTO_04994, RHTO_05039, RHTO_05064,
RHTO_06195, RHTO_06196, RHTO_06288, RHTO_06295, RHTO_06367, RHTO_06390, RHTO_06391, RHTO_06725, RHTO_06833, RHTO_06878, RHTO_07037, RHTO_07224, RHTO_07439, RHTO_07444, RHTO_07472, RHTO_07641, RHTO_07667, RHTO_07704, RHTO_07718, RHTO_07840, RHTO_00642, RHTO_00810, RHTO_00855, RHTO_00964, RHTO_01248,
RHTO_01370, RHTO_01378, RHTO_01379, RHTO_01442, RHTO_01560, RHTO_01695, RHTO_01841, RHTO_02139, RHTO_02316, RHTO_02409, RHTO_02665, RHTO_03448, RHTO_03557, RHTO_04002, RHTO_04136, RHTO_04463, RHTO_05499, RHTO_05681, RHTO_05722, RHTO_05785, RHTO_05832, RHTO_05950, RHTO_05996, RHTO_06581

MS-GF – WT vs TF mutant (indirect evidence; PMID 37537586). Strain IFO 0880. Condition: 40 g/L xylose+40g/L glycerol, mid log phase (56 hr). Transcription factor gene deletion. Genes positively regulated (1236):
RHTO_00006, RHTO_00008, RHTO_00012, RHTO_00033, RHTO_00049, RHTO_00070, RHTO_00071, RHTO_00114, RHTO_00150, RHTO_00162, RHTO_00171, RHTO_00178, RHTO_00185, RHTO_00189, RHTO_00201, RHTO_00230, RHTO_00241, RHTO_00276, RHTO_00278, RHTO_00279, RHTO_00280, RHTO_00287, RHTO_00340, RHTO_00369, RHTO_00374,
RHTO_00378, RHTO_00410, RHTO_00414, RHTO_00449, RHTO_00464, RHTO_00479, RHTO_00484, RHTO_00488, RHTO_00493, RHTO_00498, RHTO_00528, RHTO_00534, RHTO_00585, RHTO_00600, RHTO_02670, RHTO_02679, RHTO_02687, RHTO_02689, RHTO_02705, RHTO_02747, RHTO_02756, RHTO_02759, RHTO_02771, RHTO_02798, RHTO_02832,
RHTO_02843, RHTO_02844, RHTO_02861, RHTO_02888, RHTO_02892, RHTO_02893, RHTO_02970, RHTO_02985, RHTO_02996, RHTO_03021, RHTO_03027, RHTO_03054, RHTO_03057, RHTO_03068, RHTO_03109, RHTO_03117, RHTO_03141, RHTO_03177, RHTO_03187, RHTO_03200, RHTO_03221, RHTO_03256, RHTO_03287, RHTO_03294, RHTO_03298,
RHTO_04566, RHTO_04568, RHTO_04570, RHTO_04575, RHTO_04576, RHTO_04583, RHTO_04629, RHTO_04636, RHTO_04671, RHTO_04684, RHTO_04703, RHTO_04709, RHTO_04720, RHTO_04722, RHTO_04740, RHTO_04741, RHTO_04800, RHTO_04821, RHTO_04877, RHTO_04890, RHTO_04891, RHTO_04910, RHTO_04912, RHTO_04917, RHTO_04933,
RHTO_04938, RHTO_04947, RHTO_04974, RHTO_04992, RHTO_05012, RHTO_05019, RHTO_05024, RHTO_05028, RHTO_05035, RHTO_05094, RHTO_05110, RHTO_05114, RHTO_05117, RHTO_06004, RHTO_06006, RHTO_06020, RHTO_06051, RHTO_06064, RHTO_06069, RHTO_06084, RHTO_06092, RHTO_06133, RHTO_06136, RHTO_06153, RHTO_06166,
RHTO_06186, RHTO_06225, RHTO_06248, RHTO_06249, RHTO_06252, RHTO_06253, RHTO_06260, RHTO_06286, RHTO_06297, RHTO_06309, RHTO_06321, RHTO_06326, RHTO_06329, RHTO_06340, RHTO_06359, RHTO_06380, RHTO_06388, RHTO_06715, RHTO_06717, RHTO_06720, RHTO_06754, RHTO_06769, RHTO_06809, RHTO_06810, RHTO_06811,
RHTO_06815, RHTO_06816, RHTO_06850, RHTO_06876, RHTO_06902, RHTO_06909, RHTO_06924, RHTO_06966, RHTO_06971, RHTO_06972, RHTO_06994, RHTO_06995, RHTO_07005, RHTO_07026, RHTO_07027, RHTO_07031, RHTO_07034, RHTO_07046, RHTO_07076, RHTO_07099, RHTO_07108, RHTO_07125, RHTO_07166, RHTO_07168, RHTO_07185,
RHTO_07196, RHTO_07198, RHTO_07228, RHTO_07236, RHTO_07238, RHTO_07243, RHTO_07248, RHTO_07269, RHTO_07308, RHTO_07310, RHTO_07320, RHTO_07328, RHTO_07330, RHTO_07402, RHTO_07403, RHTO_07405, RHTO_07475, RHTO_07486, RHTO_07504, RHTO_07515, RHTO_07569, RHTO_07583, RHTO_07584, RHTO_07596, RHTO_07601,
RHTO_07663, RHTO_07676, RHTO_07694, RHTO_07695, RHTO_07708, RHTO_07731, RHTO_07734, RHTO_07754, RHTO_07756, RHTO_07772, RHTO_07777, RHTO_07794, RHTO_07826, RHTO_07828, RHTO_07856, RHTO_07880, RHTO_07886, RHTO_07895, RHTO_07920, RHTO_07926, RHTO_07969, RHTO_07988, RHTO_07993, RHTO_07998, RHTO_08013,
RHTO_08033, RHTO_08051, RHTO_08074, RHTO_08083, RHTO_08087, RHTO_08094, RHTO_08105, RHTO_08119, RHTO_08121, RHTO_08149, RHTO_08151, RHTO_00634, RHTO_00637, RHTO_00641, RHTO_00656, RHTO_00658, RHTO_00662, RHTO_00676, RHTO_00707, RHTO_00710, RHTO_00715, RHTO_00728, RHTO_00758, RHTO_00769, RHTO_00774,
RHTO_00792, RHTO_00800, RHTO_00816, RHTO_00839, RHTO_00843, RHTO_00850, RHTO_00856, RHTO_00857, RHTO_00862, RHTO_00880, RHTO_00892, RHTO_00907, RHTO_00928, RHTO_00953, RHTO_01002, RHTO_01048, RHTO_01057, RHTO_01089, RHTO_01093, RHTO_01114, RHTO_01136, RHTO_01160, RHTO_01168, RHTO_01173, RHTO_01176,
RHTO_01179, RHTO_01193, RHTO_01234, RHTO_01243, RHTO_01261, RHTO_01267, RHTO_01292, RHTO_01309, RHTO_01320, RHTO_01321, RHTO_01331, RHTO_01385, RHTO_01392, RHTO_01395, RHTO_01423, RHTO_01484, RHTO_01490, RHTO_01498, RHTO_01509, RHTO_01518, RHTO_01572, RHTO_01574, RHTO_01578, RHTO_01583, RHTO_01591,
RHTO_01597, RHTO_01612, RHTO_01619, RHTO_01620, RHTO_01687, RHTO_01707, RHTO_01759, RHTO_01777, RHTO_01786, RHTO_01800, RHTO_01804, RHTO_01805, RHTO_01809, RHTO_01836, RHTO_01857, RHTO_01867, RHTO_01900, RHTO_01911, RHTO_01921, RHTO_01928, RHTO_01941, RHTO_01972, RHTO_01997, RHTO_02003, RHTO_02009,
RHTO_02013, RHTO_02029, RHTO_02030, RHTO_02032, RHTO_02047, RHTO_02067, RHTO_02070, RHTO_02079, RHTO_02110, RHTO_02113, RHTO_02115, RHTO_02123, RHTO_02150, RHTO_02177, RHTO_02194, RHTO_02203, RHTO_02209, RHTO_02232, RHTO_02260, RHTO_02276, RHTO_02286, RHTO_02290, RHTO_02295, RHTO_02296, RHTO_02305,
RHTO_02352, RHTO_02385, RHTO_02402, RHTO_02403, RHTO_02425, RHTO_02429, RHTO_02453, RHTO_02472, RHTO_02474, RHTO_02483, RHTO_02512, RHTO_02522, RHTO_02523, RHTO_02525, RHTO_02536, RHTO_02592, RHTO_02597, RHTO_02602, RHTO_02604, RHTO_02627, RHTO_02643, RHTO_02659, RHTO_03317, RHTO_03328, RHTO_03332,
RHTO_03335, RHTO_03362, RHTO_03380, RHTO_03381, RHTO_03426, RHTO_03435, RHTO_03479, RHTO_03491, RHTO_03494, RHTO_03495, RHTO_03527, RHTO_03535, RHTO_03537, RHTO_03585, RHTO_03592, RHTO_03597, RHTO_03607, RHTO_03619, RHTO_03622, RHTO_03637, RHTO_03653, RHTO_03699, RHTO_03713, RHTO_03736, RHTO_03737,
RHTO_03743, RHTO_03763, RHTO_03767, RHTO_03769, RHTO_03771, RHTO_03800, RHTO_03826, RHTO_03835, RHTO_03842, RHTO_03869, RHTO_03923, RHTO_03928, RHTO_03935, RHTO_03945, RHTO_03970, RHTO_04004, RHTO_04013, RHTO_04043, RHTO_04068, RHTO_04070, RHTO_04071, RHTO_04091, RHTO_04103, RHTO_04104, RHTO_04110,
RHTO_04115, RHTO_04135, RHTO_04148, RHTO_04150, RHTO_04169, RHTO_04173, RHTO_04175, RHTO_04179, RHTO_04185, RHTO_04206, RHTO_04211, RHTO_04212, RHTO_04247, RHTO_04248, RHTO_04273, RHTO_04280, RHTO_04282, RHTO_04298, RHTO_04302, RHTO_04305, RHTO_04326, RHTO_04346, RHTO_04363, RHTO_04366, RHTO_04367,
RHTO_04374, RHTO_04400, RHTO_04408, RHTO_04421, RHTO_04447, RHTO_04450, RHTO_04456, RHTO_04459, RHTO_04501, RHTO_04517, RHTO_04521, RHTO_04523, RHTO_04528, RHTO_04532, RHTO_04552, RHTO_05130, RHTO_05134, RHTO_05135, RHTO_05140, RHTO_05141, RHTO_05147, RHTO_05187, RHTO_05208, RHTO_05211, RHTO_05212,
RHTO_05221, RHTO_05234, RHTO_05253, RHTO_05263, RHTO_05268, RHTO_05269, RHTO_05286, RHTO_05289, RHTO_05290, RHTO_05296, RHTO_05311, RHTO_05350, RHTO_05355, RHTO_05361, RHTO_05382, RHTO_05392, RHTO_05400, RHTO_05417, RHTO_05435, RHTO_05447, RHTO_05458, RHTO_05461, RHTO_05472, RHTO_05484, RHTO_05494,
RHTO_05517, RHTO_05526, RHTO_05528, RHTO_05541, RHTO_05546, RHTO_05579, RHTO_05590, RHTO_05613, RHTO_05627, RHTO_05635, RHTO_05644, RHTO_05698, RHTO_05725, RHTO_05727, RHTO_05732, RHTO_05740, RHTO_05746, RHTO_05749, RHTO_05796, RHTO_05802, RHTO_05804, RHTO_05831, RHTO_05833, RHTO_05837, RHTO_05842,
RHTO_05854, RHTO_05878, RHTO_05884, RHTO_05888, RHTO_05906, RHTO_05908, RHTO_05962, RHTO_05967, RHTO_05976, RHTO_05977, RHTO_05993, RHTO_06393, RHTO_06407, RHTO_06441, RHTO_06452, RHTO_06454, RHTO_06468, RHTO_06477, RHTO_06478, RHTO_06521, RHTO_06536, RHTO_06538, RHTO_06539, RHTO_06542, RHTO_06550,
RHTO_06552, RHTO_06557, RHTO_06572, RHTO_06578, RHTO_06588, RHTO_06626, RHTO_06635, RHTO_06643, RHTO_06661, RHTO_06682, RHTO_06693, RHTO_06700, RHTO_07058, RHTO_07059, RHTO_07387, RHTO_08169, RHTO_00007, RHTO_00024, RHTO_00025, RHTO_00027, RHTO_00058, RHTO_00086, RHTO_00092, RHTO_00095, RHTO_00098,
RHTO_00100, RHTO_00107, RHTO_00112, RHTO_00138, RHTO_00143, RHTO_00148, RHTO_00149, RHTO_00168, RHTO_00172, RHTO_00175, RHTO_00176, RHTO_00177, RHTO_00180, RHTO_00181, RHTO_00198, RHTO_00202, RHTO_00205, RHTO_00229, RHTO_00236, RHTO_00243, RHTO_00245, RHTO_00253, RHTO_00284, RHTO_00312, RHTO_00321,
RHTO_00330, RHTO_00349, RHTO_00373, RHTO_00385, RHTO_00388, RHTO_00397, RHTO_00401, RHTO_00406, RHTO_00408, RHTO_00416, RHTO_00418, RHTO_00425, RHTO_00456, RHTO_00459, RHTO_00463, RHTO_00474, RHTO_00487, RHTO_00492, RHTO_00494, RHTO_00531, RHTO_00539, RHTO_00540, RHTO_00542, RHTO_00558, RHTO_00574,
RHTO_00602, RHTO_00606, RHTO_00610, RHTO_02673, RHTO_02697, RHTO_02698, RHTO_02721, RHTO_02730, RHTO_02731, RHTO_02745, RHTO_02755, RHTO_02770, RHTO_02778, RHTO_02782, RHTO_02788, RHTO_02800, RHTO_02816, RHTO_02818, RHTO_02848, RHTO_02877, RHTO_02890, RHTO_02899, RHTO_02909, RHTO_02927, RHTO_02952,
RHTO_02958, RHTO_02969, RHTO_02974, RHTO_02980, RHTO_02981, RHTO_02988, RHTO_03008, RHTO_03028, RHTO_03032, RHTO_03043, RHTO_03050, RHTO_03052, RHTO_03058, RHTO_03059, RHTO_03062, RHTO_03075, RHTO_03083, RHTO_03126, RHTO_03138, RHTO_03154, RHTO_03166, RHTO_03193, RHTO_03242, RHTO_03244, RHTO_03246,
RHTO_03248, RHTO_03255, RHTO_03267, RHTO_03297, RHTO_04579, RHTO_04594, RHTO_04650, RHTO_04665, RHTO_04669, RHTO_04672, RHTO_04708, RHTO_04716, RHTO_04725, RHTO_04727, RHTO_04775, RHTO_04781, RHTO_04786, RHTO_04812, RHTO_04831, RHTO_04889, RHTO_04894, RHTO_04922, RHTO_04931, RHTO_04956, RHTO_04957,
RHTO_04968, RHTO_04976, RHTO_05011, RHTO_05030, RHTO_05042, RHTO_05046, RHTO_05052, RHTO_05072, RHTO_05077, RHTO_05090, RHTO_05097, RHTO_06010, RHTO_06016, RHTO_06022, RHTO_06042, RHTO_06059, RHTO_06060, RHTO_06068, RHTO_06080, RHTO_06085, RHTO_06101, RHTO_06113, RHTO_06117, RHTO_06125, RHTO_06135,
RHTO_06149, RHTO_06193, RHTO_06198, RHTO_06203, RHTO_06207, RHTO_06215, RHTO_06236, RHTO_06239, RHTO_06257, RHTO_06272, RHTO_06310, RHTO_06314, RHTO_06319, RHTO_06331, RHTO_06344, RHTO_06369, RHTO_06738, RHTO_06762, RHTO_06780, RHTO_06802, RHTO_06826, RHTO_06834, RHTO_06835, RHTO_06838, RHTO_06842,
RHTO_06844, RHTO_06872, RHTO_06875, RHTO_06879, RHTO_06884, RHTO_06913, RHTO_06917, RHTO_06919, RHTO_06926, RHTO_06930, RHTO_06933, RHTO_06940, RHTO_06955, RHTO_06958, RHTO_06960, RHTO_06962, RHTO_06965, RHTO_06970, RHTO_06992, RHTO_07004, RHTO_07013, RHTO_07025, RHTO_07038, RHTO_07054, RHTO_07080,
RHTO_07106, RHTO_07117, RHTO_07118, RHTO_07127, RHTO_07144, RHTO_07223, RHTO_07226, RHTO_07245, RHTO_07250, RHTO_07261, RHTO_07262, RHTO_07304, RHTO_07311, RHTO_07316, RHTO_07353, RHTO_07364, RHTO_07378, RHTO_07413, RHTO_07417, RHTO_07427, RHTO_07449, RHTO_07451, RHTO_07462, RHTO_07480, RHTO_07487,
RHTO_07496, RHTO_07507, RHTO_07539, RHTO_07550, RHTO_07575, RHTO_07594, RHTO_07599, RHTO_07618, RHTO_07620, RHTO_07627, RHTO_07648, RHTO_07686, RHTO_07691, RHTO_07719, RHTO_07750, RHTO_07761, RHTO_07764, RHTO_07773, RHTO_07775, RHTO_07778, RHTO_07803, RHTO_07812, RHTO_07820, RHTO_07832, RHTO_07842,
RHTO_07844, RHTO_07860, RHTO_07865, RHTO_07870, RHTO_07896, RHTO_07916, RHTO_07973, RHTO_07997, RHTO_08006, RHTO_08027, RHTO_08031, RHTO_08039, RHTO_08052, RHTO_08062, RHTO_08066, RHTO_08070, RHTO_08095, RHTO_08097, RHTO_08130, RHTO_08138, RHTO_08139, RHTO_08140, RHTO_08143, RHTO_00622, RHTO_00629,
RHTO_00640, RHTO_00671, RHTO_00673, RHTO_00722, RHTO_00737, RHTO_00749, RHTO_00751, RHTO_00757, RHTO_00760, RHTO_00762, RHTO_00766, RHTO_00771, RHTO_00789, RHTO_00794, RHTO_00809, RHTO_00819, RHTO_00822, RHTO_00824, RHTO_00830, RHTO_00838, RHTO_00847, RHTO_00874, RHTO_00906, RHTO_00949, RHTO_00950,
RHTO_00955, RHTO_00957, RHTO_00984, RHTO_01027, RHTO_01051, RHTO_01062, RHTO_01064, RHTO_01070, RHTO_01076, RHTO_01104, RHTO_01106, RHTO_01148, RHTO_01166, RHTO_01175, RHTO_01191, RHTO_01203, RHTO_01205, RHTO_01208, RHTO_01211, RHTO_01225, RHTO_01249, RHTO_01252, RHTO_01289, RHTO_01290, RHTO_01300,
RHTO_01307, RHTO_01313, RHTO_01329, RHTO_01333, RHTO_01341, RHTO_01346, RHTO_01350, RHTO_01388, RHTO_01405, RHTO_01407, RHTO_01432, RHTO_01440, RHTO_01473, RHTO_01492, RHTO_01501, RHTO_01506, RHTO_01521, RHTO_01529, RHTO_01533, RHTO_01547, RHTO_01558, RHTO_01561, RHTO_01610, RHTO_01625, RHTO_01629,
RHTO_01633, RHTO_01636, RHTO_01654, RHTO_01657, RHTO_01660, RHTO_01677, RHTO_01683, RHTO_01686, RHTO_01688, RHTO_01689, RHTO_01709, RHTO_01725, RHTO_01731, RHTO_01732, RHTO_01766, RHTO_01778, RHTO_01781, RHTO_01840, RHTO_01850, RHTO_01852, RHTO_01864, RHTO_01866, RHTO_01869, RHTO_01870, RHTO_01872,
RHTO_01889, RHTO_01907, RHTO_01920, RHTO_01922, RHTO_01930, RHTO_01945, RHTO_01970, RHTO_01998, RHTO_02007, RHTO_02033, RHTO_02037, RHTO_02048, RHTO_02062, RHTO_02069, RHTO_02083, RHTO_02085, RHTO_02105, RHTO_02117, RHTO_02122, RHTO_02153, RHTO_02159, RHTO_02167, RHTO_02180, RHTO_02236, RHTO_02266,
RHTO_02269, RHTO_02272, RHTO_02274, RHTO_02299, RHTO_02301, RHTO_02327, RHTO_02331, RHTO_02358, RHTO_02361, RHTO_02424, RHTO_02427, RHTO_02441, RHTO_02449, RHTO_02470, RHTO_02478, RHTO_02504, RHTO_02521, RHTO_02528, RHTO_02531, RHTO_02546, RHTO_02553, RHTO_02556, RHTO_02577, RHTO_02579, RHTO_02581,
RHTO_02590, RHTO_02591, RHTO_02603, RHTO_02605, RHTO_02616, RHTO_02628, RHTO_02633, RHTO_02645, RHTO_03306, RHTO_03327, RHTO_03369, RHTO_03370, RHTO_03377, RHTO_03385, RHTO_03406, RHTO_03482, RHTO_03489, RHTO_03492, RHTO_03543, RHTO_03561, RHTO_03563, RHTO_03581, RHTO_03588, RHTO_03596, RHTO_03599,
RHTO_03602, RHTO_03609, RHTO_03621, RHTO_03656, RHTO_03680, RHTO_03683, RHTO_03701, RHTO_03714, RHTO_03719, RHTO_03728, RHTO_03729, RHTO_03731, RHTO_03742, RHTO_03746, RHTO_03772, RHTO_03776, RHTO_03787, RHTO_03795, RHTO_03799, RHTO_03807, RHTO_03846, RHTO_03864, RHTO_03880, RHTO_03890, RHTO_03892,
RHTO_03895, RHTO_03911, RHTO_03913, RHTO_03915, RHTO_03917, RHTO_03933, RHTO_03963, RHTO_03971, RHTO_03987, RHTO_04011, RHTO_04023, RHTO_04026, RHTO_04030, RHTO_04058, RHTO_04072, RHTO_04083, RHTO_04101, RHTO_04102, RHTO_04131, RHTO_04143, RHTO_04163, RHTO_04166, RHTO_04181, RHTO_04191, RHTO_04192,
RHTO_04196, RHTO_04204, RHTO_04213, RHTO_04216, RHTO_04223, RHTO_04225, RHTO_04246, RHTO_04258, RHTO_04284, RHTO_04309, RHTO_04310, RHTO_04315, RHTO_04342, RHTO_04350, RHTO_04355, RHTO_04356, RHTO_04377, RHTO_04381, RHTO_04389, RHTO_04402, RHTO_04411, RHTO_04419, RHTO_04425, RHTO_04465, RHTO_04470,
RHTO_04472, RHTO_04493, RHTO_04494, RHTO_04513, RHTO_04519, RHTO_04540, RHTO_04543, RHTO_04549, RHTO_04564, RHTO_05156, RHTO_05162, RHTO_05171, RHTO_05174, RHTO_05176, RHTO_05192, RHTO_05194, RHTO_05228, RHTO_05231, RHTO_05265, RHTO_05270, RHTO_05271, RHTO_05281, RHTO_05312, RHTO_05327, RHTO_05343,
RHTO_05404, RHTO_05407, RHTO_05410, RHTO_05437, RHTO_05446, RHTO_05467, RHTO_05471, RHTO_05477, RHTO_05497, RHTO_05515, RHTO_05521, RHTO_05523, RHTO_05581, RHTO_05582, RHTO_05584, RHTO_05600, RHTO_05679, RHTO_05680, RHTO_05690, RHTO_05699, RHTO_05705, RHTO_05714, RHTO_05760, RHTO_05777, RHTO_05784,
RHTO_05797, RHTO_05818, RHTO_05838, RHTO_05843, RHTO_05844, RHTO_05846, RHTO_05860, RHTO_05882, RHTO_05883, RHTO_05920, RHTO_05929, RHTO_05958, RHTO_05960, RHTO_05983, RHTO_05999, RHTO_06405, RHTO_06406, RHTO_06415, RHTO_06449, RHTO_06455, RHTO_06480, RHTO_06504, RHTO_06517, RHTO_06543, RHTO_06548,
RHTO_06566, RHTO_06596, RHTO_06611, RHTO_06668, RHTO_06672, RHTO_06689, RHTO_06703, RHTO_00296, RHTO_00323, RHTO_00429, RHTO_00472, RHTO_00557, RHTO_00583, RHTO_00613, RHTO_02780, RHTO_02933, RHTO_02978, RHTO_03268, RHTO_04586, RHTO_04597, RHTO_04774, RHTO_04971, RHTO_04973, RHTO_04994, RHTO_05064,
RHTO_05093, RHTO_06083, RHTO_06093, RHTO_06195, RHTO_06725, RHTO_06782, RHTO_06799, RHTO_06833, RHTO_06840, RHTO_06878, RHTO_07011, RHTO_07444, RHTO_07472, RHTO_07641, RHTO_07718, RHTO_08115, RHTO_00727, RHTO_00748, RHTO_00855, RHTO_00864, RHTO_00964, RHTO_01053, RHTO_01378, RHTO_01442, RHTO_01560,
RHTO_01695, RHTO_02409, RHTO_02583, RHTO_03487, RHTO_03556, RHTO_04002, RHTO_04224, RHTO_05722, RHTO_05808, RHTO_05832, RHTO_06581

MS-GF – Overexpression WT vs WT (indirect evidence; PMID 37537586). Strain IFO 0880. Condition: 40 g/L xylose, mid log phase (30 h). Transcription factor gene overexpression. Genes negatively regulated (878):
RHTO_00008, RHTO_00041, RHTO_00162, RHTO_00171, RHTO_00189, RHTO_00191, RHTO_00206, RHTO_00239, RHTO_00274, RHTO_00340, RHTO_00395, RHTO_00484, RHTO_00488, RHTO_00493, RHTO_00534, RHTO_00565, RHTO_00586, RHTO_02679, RHTO_02686, RHTO_02687, RHTO_02705, RHTO_02732, RHTO_02747, RHTO_02756, RHTO_02784,
RHTO_02796, RHTO_02808, RHTO_02820, RHTO_02844, RHTO_02887, RHTO_02888, RHTO_02930, RHTO_02938, RHTO_02963, RHTO_02970, RHTO_02991, RHTO_03006, RHTO_03010, RHTO_03021, RHTO_03057, RHTO_03141, RHTO_04576, RHTO_04613, RHTO_04626, RHTO_04633, RHTO_04635, RHTO_04636, RHTO_04644, RHTO_04663, RHTO_04671,
RHTO_04696, RHTO_04733, RHTO_04784, RHTO_04793, RHTO_04903, RHTO_04908, RHTO_04910, RHTO_04933, RHTO_04936, RHTO_04938, RHTO_04974, RHTO_04992, RHTO_05019, RHTO_05020, RHTO_05024, RHTO_05049, RHTO_05094, RHTO_05120, RHTO_06020, RHTO_06037, RHTO_06051, RHTO_06054, RHTO_06062, RHTO_06069, RHTO_06084,
RHTO_06104, RHTO_06133, RHTO_06225, RHTO_06227, RHTO_06252, RHTO_06253, RHTO_06280, RHTO_06284, RHTO_06308, RHTO_06329, RHTO_06359, RHTO_06388, RHTO_06718, RHTO_06731, RHTO_06779, RHTO_06789, RHTO_06816, RHTO_06902, RHTO_06984, RHTO_06989, RHTO_07026, RHTO_07046, RHTO_07071, RHTO_07076, RHTO_07110,

Systematic name: RHTO_01628
Product: C6 transcription factor
